Impaired immunological synapse in sperm associated antigen 6 (SPAG6) deficient mice - PMID:27169488 - KRC
GO-CAM causal activity model. Organism: Mus musculus.
Gene products: Spag6l

Activities:
1. activity of Spag6l [PMID 27169488]
   is causally upstream of or within step 2 (immunological synapse formation) [PMID 27169488]

2. immunological synapse formation
   occurs in: cytotoxic T cell [PMID 27169488]
   is causally upstream of, positive effect (+) step 3 (T cell mediated cytotoxicity) [PMID 27169488]

3. T cell mediated cytotoxicity
   occurs in: cytotoxic T cell [PMID 27169488]

4. activity of Spag6l [PMID 27169488]
   is causally upstream of or within step 5 (type II interferon production) [PMID 27169488]

5. type II interferon production
   occurs in: cytotoxic T cell [PMID 27169488]

6. activity of Spag6l [PMID 27169488]
   is causally upstream of or within step 7 (germinal center formation) [PMID 27169488]

7. germinal center formation
   is causally upstream of, positive effect (+) step 8 (humoral immune response) [PMID 27169488]

8. humoral immune response
   occurs in: bone marrow [PMID 27169488]
Other statements:
- Spag6l (active in centrosome (part of B cell)) [PMID 27169488]
- Spag6l (active in centrosome (part of T cell)) [PMID 27169488]